AMPK-mediated phosphorylation enhances the auto-inhibition of TBC1D17 to promote Rab5-dependent glucose uptake.
Source: Biofactoid, through Pathway Commons. Organism: Homo sapiens.
Genes (2): PRKAA2, TBC1D17
These relations were computed from reaction records, so a cited paper may support only one of the underlying steps.

Binary relations derived from the pathway's reactions:
- PRKAA2 controls phosphorylation of TBC1D17.